Organism: Homo sapiens

Subunits:
Transducin-like enhancer protein 1 (TLE1, UniProt Q04724). Transcriptional corepressor that binds to a number of transcription factors. Inhibits NF-kappa-B-regulated gene expression. Inhibits the transcriptional activation mediated by FOXA2, and by CTNNB1 and TCF family members in Wnt signaling. The effects of full-length TLE family members may be modulated by association with dominant-negative AES. Unusual function as coactivator for ESRRG.
Transducin-like enhancer protein 2 (TLE2, UniProt Q04725). Transcriptional corepressor that binds to a number of transcription factors. Inhibits the transcriptional activation mediated by CTNNB1 and TCF family members in Wnt signaling. The effects of full-length TLE family members may be modulated by association with dominant-negative AES (By similarity).

Enzyme or complex: TLE1-TLE2 complex